Curated chemical-gene interactions, Comparative Toxicogenomics Database
Organism: Macaca mulatta

Effects on cell and tissue processes:
- the compound results in decreased behavioral response to pain, in Tail (PMID 26937020)
- Dronabinol promotes the reaction [[Morphine results in increased response to organic substance] inhibits the reaction [the compound results in decreased behavioral response to pain]], in Tail (PMID 26937020)
- [[Morphine co-treated with Dronabinol] results in increased response to organic substance] inhibits the reaction [the compound results in decreased behavioral response to pain], in Tail (PMID 26937020)
- [Morphine results in increased response to organic substance] inhibits the reaction [the compound results in decreased behavioral response to pain], in Tail (PMID 26937020)
- the compound results in increased cannabinoid signaling pathway (PMID 26937020)

Compound: (3R)-((2,3-dihydro-5-methyl-3-((4-morpholinyl)methyl)pyrrolo-(1,2,3-de)-1,4-benzoxazin-6-yl)(1-naphthalenyl))methanone (MeSH C070417)
